Caption: The closed-loop control structure of a metabolic network subject to metabolic and gene-expression regulation. The substrate or allosteric effects correspond to proportional or nonlinear controls that are often modelled together with the dynamics of the metabolic process. The gene-expression regulation can be described as a (quasi-) integral control, since protein synthesis requires time integration. The transcription process or the transcription factor can be regarded as a sensor of the control system. The metabolite concentration X is the output of the system and is the controlled dependent variable. Reaction rates v(X, E) are functions of both enzyme concentration E and metabolic process f(x). Here, the integral control input q is a function of the controlled dependent variable and a reference signal r. q compares the level of X with the level of r and differences between the two are time integrated and translated into alterations into altered enzyme levels, which then feed into the metabolic pathway. (Online version in colour.)
Paper: Synthetic biology and regulatory networks: where metabolic systems biology meets control engineering. Fei He, et al. J R Soc Interface. 2016 Apr;13(117):20151046. PMC4874428, F3
Pathway figure: The closed-loop control structure of a metabolic network subject to metabolic and gene-expression regulation
